Pathway figure: PPARG involved in trophoblast differentiation
Paper: Role of Peroxisome Proliferator-Activated Receptors (PPARs) in Trophoblast Functions. Lin Peng, et al. Int J Mol Sci. 2021 Jan;22(1):433. PMC7795665, F3
Automatic matches of the figure's words to Homo sapiens gene names (unchecked): MIR1246, CTNNB1, GCM1

Caption: PPARγ involved in trophoblast differentiation. The activation of PPARγ increased the expression of chorionic gonadotropin beta-subunit (hCGβ) and chorion-specific transcription factor (GCM-1), which promoted cytotrophoblast (CTB) differentiation into the STB. miR-1246 promoted STB differentiation through inhibiting the WNT/β-catenin signaling pathway and increasing the expression of the crucial transcription factor PPARγ. The loss of the ERK/MAPK cascade caused the reduced expression of PPARγ, affected the expression of GCM1, and inhibited the process of CTB differentiation into the STB.
